SNTA1 (Homo sapiens): relations recorded in PathBank
These relations were computed from reaction records, so a cited paper may support only one of the underlying steps.

SNTA1 catalyses a step that follows the step catalysed by SLC28A1; SLC28A2; SLC28A3; SLC29A1; SLC4A4.
SNTA1 catalyses a step that precedes the step catalysed by SLC28A1; SLC28A2; SLC28A3; SLC29A1; SLC4A4.